Thra: innate immunity interactions
Curated in InnateDB. Organism: Mus musculus.

- Ctnnb1 physically interacts with Thra (physical interaction). electrophoretic mobility supershift assay, PMID 16581794; chromatin immunoprecipitation assays, intestine, PMID 16581794